N-feruloylglycine deacylase
Rhea reaction RHEA:10484

Enzyme classification: EC 3.5.1.71, N-feruloylglycine deacylase
Equation: N-feruloylglycine + H2O = (E)-ferulate + glycine
Left side:
- N-feruloylglycine [N-feruloylglycinate]: CHEBI:58236; formula C12H12NO5, charge -1; SMILES COc1cc(/C=C/C(=O)NCC(=O)[O-])ccc1O
- H2O [water]: CHEBI:15377; formula H2O, charge 0; SMILES O
Right side:
- (E)-ferulate [trans-ferulate]: CHEBI:29749; formula C10H9O4, charge -1; SMILES COc1cc(/C=C/C(=O)[O-])ccc1O
- glycine [glycine zwitterion]: CHEBI:57305; formula C2H5NO2, charge 0; SMILES [NH3+]CC(=O)[O-]
Reaction SMILES (left to right): COC1=C(O)C=CC(/C=C/C(=O)NCC(=O)[O-])=C1.[H]O[H]>>COC1=C(O)C=CC(/C=C/C(=O)[O-])=C1.[NH3+]CC(=O)[O-]
Status: approved, chemically balanced.
Gene Ontology function: GO:0050128 N-feruloylglycine deacylase activity
Cross-references: MetaCyc N-FERULOYLGLYCINE-DEACYLASE-RXN; KEGG R03579
Comment: Published in: Martens, M., Cottenie-Ruysschaert, M., Hanselaer, R., De Cooman, L., Casteele, K.V. and Van Sumere, F. N-Feruloylglycine amidohydrolase from barley seeds and isolated barley embryos. Phytochemistry 27 (1988) 2457–2463. Martens, M., Cottenie-Ruysschaert, M., Hanselaer, R., De Cooman, L., Casteele, K.V. and Van Sumere, F. Characteristics and specificity of purified N-feruloylglycine amidohydrolase from isolated barley embryos. Phytochemistry 27 (1988) 2465–2475.
